cyfip1 (ZFIN:ZDB-GENE-030131-8557)
GO-CAM causal activity model. Organism: Danio rerio.

Other statements:
- cyfip1 (located in cytoplasm) [sequence similarity: PMID 11438699]